# Rose bengal Drug Metabolism Action Pathway (PW146286)

Organism: Homo sapiens
Category: Drug Action

## Compounds and other labels in the diagram
Rose bengal